MNXR119880: phospholipase A2

Reaction: a (4Z,7Z,10Z,13Z,16Z,19Z)-docosahexaenoyl-containing glycerolipid + H2O = a glycerolipid + (4Z,7Z,10Z,13Z,16Z,19Z)-docosahexaenoate
Not balanced or not checked.
EC numbers: 3.1.1.4 (phospholipase A2)

The same reaction in each source database:
- MetaCyc RXN-16138: a [glycerolipid]-(4Z,7Z,10Z,13Z,16Z,19Z)-docosahexaenoate + H2O => (4Z,7Z,10Z,13Z,16Z,19Z)-docosahexaenoate + a glycerolipid + H+
